Curated chemical-gene interactions, Comparative Toxicogenomics Database
Organism: Rattus norvegicus

Interactions in context:
- the compound inhibits the reaction [iodo-alpha-bungarotoxin binds to CHRNA7 protein] (PMID 19448648)

Compound: 3-(2,4-dimethoxybenzylidene)anabaseine (MeSH C088936)
